EC 3.4.19.15: desampylase

Other names: SAMP-protein conjugate cleaving protease
Class: Hydrolases (EC 3.-.-.-) > Acting on peptide bonds (peptidases) (EC 3.4.-.-) > Omega peptidases (EC 3.4.19.-)
Reaction catalysed:
- an N(6)-[small archaeal modifier protein]-[protein]-L-lysine + H2O = a [protein]-L-lysine + a [small archaeal modifier protein]
Comments:
- The enzyme, characterized from the archaeon Haloferax volcanii, specifically cleaves the ubiquitin-like small modifier proteins SAMP1 and SAMP2 from protein conjugates, hydrolyzing the isopeptide bond between a lysine residue of the target protein and the C-terminal glycine of the modifier protein. cf. EC 3.4.19.12.
- Belongs to peptidase family M67.
- Formerly EC 3.4.24.88.
Cofactors recorded on its proteins: Zn(2+) (2)

Swiss-Prot proteins (2 in 2 organisms):
- Haloferax volcanii (strain ATCC 29605 / DSM 3757 / JCM 8879 / NBRC 14742 / NCIMB 2012 / VKM B-1768 / DS2) (Halobacterium volcanii): HVO_2505 (D4GTS4)
- Pyrococcus furiosus (strain ATCC 43587 / DSM 3638 / JCM 8422 / Vc1): PF1070 (Q8U1Y4)
